N-methylanthraniloyl-β-D-glucopyranose biosynthesis

Organisms with evidence: Avena strigosa, Ruta graveolens
Source: MetaCyc

Identifier: PWY-7463
Synonyms: N-methylanthraniloyl-β-D-glucopyranose biosynthesis
Pathway class: Phytoalexin Biosynthesis
Part of: superpathway of avenacin A biosynthesis
Linked pathways: anthraniloyl-O-glucopyranose -> des-methyl avenacin A-1 biosynthesis; N-methylanthraniloyl-β-D-glucopyranose -> avenacin A-1 biosynthesis
Expected taxonomic range: Avena
Expected taxonomic range: Avena

Reaction steps:
1. S-adenosyl-L-methionine + anthranilate => H+ + S-adenosyl-L-homocysteine + N-methylanthranilate (EC 2.1.1.111; ANTHRANILATE-N-METHYLTRANSFERASE-RXN)
   enzyme: anthranilate N-methyltransferase [Avena strigosa], encoded by SAD9 (M4HXR6); located in cytosol
   enzyme: anthranilate N-methyltransferase [Ruta graveolens], encoded by ANMT (A9X7L0)
2. UDP-α-D-glucose + N-methylanthranilate => N-methylanthraniloyl-β-D-glucopyranose + UDP (EC 2.4.1.-; RXN-15371)
   enzyme: UDP-glucose: N-methylanthranilate glucosyltransferase [Avena strigosa], encoded by UGT74H6 (C4MF58), SAD10 (C4MF47)

Genes (4): SAD9, ANMT, UGT74H6, SAD10
